Glycolysis/Gluconeogenesis in Escherichia coli ED1a
Subsystem of iECED1_1282, a genome-scale metabolic model of Escherichia coli ED1a. It holds 21 reactions and 29 genes.

1. Enolase, EC 4.2.1.11
   D-Glycerate 2-phosphate ⇌ H2O + Phosphoenolpyruvate  (cytosol)
   Genes: eno [ECED1_3232]

2. Pyruvate kinase, EC 2.7.1.40
   ADP + H+ + Phosphoenolpyruvate → ATP + Pyruvate  (cytosol)
   Genes: pykA [ECED1_2059] or pykF [ECED1_1875]

3. Pyruvate dehydrogenase, EC 1.8.1.4, 1.2.1.51, 1.2.4.1, 2.3.1.12
   CoA + NAD+ + Pyruvate → Acetyl-CoA + CO2 + NADH  (cytosol)
   Genes: aceE [ECED1_0118] and aceF [ECED1_0119] and lpd [ECED1_0120]

4. Phosphoenolpyruvate synthase, EC 2.7.9.2
   ATP + H2O + Pyruvate → AMP + 2 H+ + Phosphoenolpyruvate + Phosphate  (cytosol)
   Genes: pps [ECED1_1904]

5. Phosphoglycerate mutase, EC 5.4.2.1, 5.4.2.11, 5.4.2.12
   D-Glycerate 2-phosphate ⇌ 3-Phospho-D-glycerate  (cytosol)
   Genes: gpmI [ECED1_4298] or ytjC [ECED1_5268] or gpmA [ECED1_0716]

6. Phosphoglycerate kinase, EC 2.7.2.3
   3-Phospho-D-glycerate + ATP ⇌ 3-Phospho-D-glyceroyl phosphate + ADP  (cytosol)
   Genes: pgk [ECED1_3381]

7. Glyceraldehyde-3-phosphate dehydrogenase, EC 1.2.1.12, 1.2.1.59
   Glyceraldehyde 3-phosphate + NAD+ + Phosphate ⇌ 3-Phospho-D-glyceroyl phosphate + H+ + NADH  (cytosol)
   Genes: gapA [ECED1_1984]

8. Fructose-bisphosphate aldolase, EC 4.1.2.13
   D-Fructose 1,6-bisphosphate ⇌ Dihydroxyacetone phosphate + Glyceraldehyde 3-phosphate  (cytosol)
   Genes: ydjI [ECED1_1977] or fbaA [ECED1_3380]

9. Triose-phosphate isomerase, EC 5.3.1.1
   Dihydroxyacetone phosphate ⇌ Glyceraldehyde 3-phosphate  (cytosol)
   Genes: tpiA [ECED1_4621]

10. Fructose 6-phosphate aldolase, EC 4.1.2
   D-Fructose 6-phosphate ⇌ Dihydroxyacetone + Glyceraldehyde 3-phosphate  (cytosol)
   Genes: fsaA [ECED1_0789] or fsaB [ECED1_4652]

11. Fructose-bisphosphatase, EC 3.1.3.11
   D-Fructose 1,6-bisphosphate + H2O → D-Fructose 6-phosphate + Phosphate  (cytosol)
   Genes: glpX [ECED1_4627] or fbp [ECED1_5087]

12. Phosphofructokinase, EC 2.7.1.11
   ATP + D-Fructose 6-phosphate → ADP + D-Fructose 1,6-bisphosphate + H+  (cytosol)
   Genes: pfkA [ECED1_4618] or pfkB [ECED1_1926]

13. Glucose-6-phosphate isomerase, EC 5.3.1.9
   D-Glucose 6-phosphate ⇌ D-Fructose 6-phosphate  (cytosol)
   Genes: pgi [ECED1_4740]

14. Glucose-6-phosphate phosphatase, EC 3.1.3.9, 3.1.3.58
   D-Glucose 6-phosphate + H2O → D-Glucose + Phosphate  (cytosol)
   Genes: ybiV [ECED1_0786]

15. Hexokinase (D-glucose:ATP), EC 2.7.1.1, 2.7.1.2
   ATP + D-Glucose → ADP + D-Glucose 6-phosphate + H+  (cytosol)
   Genes: glk [ECED1_2835]

16. 1,4-alpha-glucan branching enzyme (glycogen -> bglycogen), EC 2.4.1.18
   Glycogen → Branching glycogen  (cytosol)
   Genes: glgB [ECED1_4107]

17. Glycogen phosphorylase, EC 2.4.1.1
   Branching glycogen + Phosphate → D-Glucose 1-phosphate  (cytosol)
   Genes: malP [ECED1_4078]

18. Glucose-1-phosphate adenylyltransferase, EC 2.7.7.27
   ATP + D-Glucose 1-phosphate + H+ → ADPglucose + Diphosphate  (cytosol)
   Genes: glgC [ECED1_4105]

19. Glycogen synthase (ADPGlc), EC 2.4.1.21
   ADPglucose → ADP + Glycogen + H+  (cytosol)
   Genes: glgA [ECED1_4104]

20. Glycogen phosphorylase
   Glycogen + Phosphate → D-Glucose 1-phosphate  (cytosol)
   Genes: malP [ECED1_4078]

21. Glycogen debranching enzyme (bglycogen -> glycogen), EC 2.4.1.18
   Branching glycogen → Glycogen  (cytosol)
   Genes: glgX [ECED1_4106]

Genes: ydjI, fbaA, glpX, fbp, eno, fsaA, fsaB, ybiV, gapA, glgB, malP, glgA, glgX, glgC, glk, aceE, aceF, lpd, pfkA, pfkB, pgi, pgk, gpmI, ytjC, gpmA, pps, pykA, pykF, tpiA